# Aoah, acyloxyacyl hydrolase (Mus musculus)

Lipid-related gene in the LIPID MAPS Proteome Database (LMP004697). Gene ID 27052. UniProt O35298.

Synonyms: 4930433E13Rik
Map Location: 13 A2 13
EC Number: 3.1.1.77
Summary: This genes encodes an enzyme that catalyzes the hydrolysis of acyloxylacyl-linked fatty acyl chains from bacterial lipopolysaccharides. The encoded protein modulates host inflammatory response to gram-negative bacteria. The proprotein is further cleaved into a large and small chain that interact in a heterodimer. Alternative splicing results in multiple transcript variants for this gene. [provided by RefSeq, Aug 2013]
Catalytic Activity: 3-(acyloxy)acyl group of bacterial toxin = 3- hydroxyacyl group of bacterial toxin + a fatty acid.
Function: Removes the secondary (acyloxyacyl-linked) fatty acyl chains from the lipid A region of bacterial lipopolysaccharides. {ECO:0000250}.
Ptm: Both subunits contain a number of cysteine residues that may form disulfide bridges. {ECO:0000250}.
Similarity: Contains 1 saposin B-type domain. {ECO:0000255 PROSITE-ProRule:PRU00415}.
Subcellular Location: Secreted {ECO:0000250}.
Subunit: Heterodimer. {ECO:0000250}.
GO function: acyloxyacyl hydrolase activity (IDA)
GO process: lipopolysaccharide metabolic process (IDA); negative regulation of inflammatory response (IDA)
GO component: extracellular region (IEA)
Domains: Lipase, GDSL; Saposin B; Saposin-like; Saposin-like type B, 2